Relations of Homo sapiens ARHGEF7 in Comparative Toxicogenomics Database, through Pathway Commons
Gene-to-gene relations here were derived automatically, often by joining two papers through a shared chemical. They need not mean that one gene acts on the other.

ARHGEF7 has its expression controlled by RGS2 [PMID 34170685].
ARHGEF7 has its state changed by AQP7 [PMID 11972053, 32406909]; AQP9 [PMID 11972053, 19341753, 32406909]; AS3MT [PMID 28537708, 32406909]; CTSL [PMID 23968587, 32406909]; GSTO1 [PMID 16930657, 32406909]; OGA; PNP [PMID 12928150, 19248796, 32406909]; SLCO1B1 [PMID 16479312, 32406909].
ARHGEF7 is affected by (-)-demecolcine [PMID 23649840]; 2,2',4,4'-Tetrabromodiphenyl ether [PMID 19095052, 31675489]; 2,4,6-tribromophenol [PMID 31675489]; 2,4-dibromophenyl 2,4,6-tribromophenyl ether [PMID 31675489]; 2-methylcholine [PMID 21179406]; 3,3',5,5'-tetrabromobisphenol A [PMID 31675489]; Arsenic [PMID 25304211]; CGP 52608 [PMID 28238834]; FR900359 [PMID 37730182]; Nicotine [PMID 12588870]; Vincristine [PMID 23649840]; Zinc deficiency [PMID 18593933]; aflatoxin B1 [PMID 27153756]; all-trans-retinoic acid [PMID 23724009]; amiodarone [PMID 19774075]; aristolochic acid A [PMID 33212167]; arsenite(3-) [PMID 32406909]; benzo[a]pyrene [PMID 17879257, 27901495]; benzo[a]pyrene diol epoxide I [PMID 19150397]; bisphenol A [PMID 28505145, 31601247, 31675489, 33670352]; carbamazepine [PMID 24752500]; cobalt dichloride [PMID 19376846]; copper(II) sulfate [PMID 19549813]; decabromodiphenyl ether [PMID 31675489]; diclofenac [PMID 24752500].
ARHGEF7 is affected by doxorubicin [PMID 29803840]; enzyme inhibitor [PMID 23301498]; fulvestrant [PMID 31601247]; menadione [PMID 20044591]; methylmercury chloride [PMID 28001369]; paracetamol [PMID 21420995]; pentanal [PMID 26079696]; temozolomide [PMID 31758290]; tert-butyl hydroperoxide [PMID 15336504]; trichostatin A [PMID 24935251]; valproic acid [PMID 25979313]; vorinostat [PMID 27188386].
ARHGEF7 is in a complex with G3BP1; RORA.